MNXR136122: fatty-acyl-ACP mitochondrial transport

Reaction: (Z)-tetradec-7-enoyl-[acyl-carrier protein] [side 1] = (Z)-tetradec-7-enoyl-[acyl-carrier protein] [side 2]
Mass and charge balanced. Transport between compartments.

The same reaction in each source database:
- ModelSEED rxn09761 (fatty-acyl-ACP mitochondrial transport; FA141ACPtm; fatty-acyl-ACP transport): Tetradecenoyl-ACP [outside] = Tetradecenoyl-ACP [inside]
